# mTORC2
Type: complex
Organism: Homo sapiens
Identifier: SIGNOR-C2
Members: MTOR, EEF1A1, PRR5, RICTOR, DEPTOR, MLST8

Targets:
mTORC2 (complex) up-regulates MYC (indirect). PMID 24856037
mTORC2 (complex) down-regulates the activity of FUS (indirect). PMID 33082139
mTORC2 (complex) up-regulates the activity of AKT (protein family) by phosphorylation at Thr479, Ser477, Ser473, Thr450. PMID 24670654, PMID 15718470, PMID 18566586, PMID 21157483, PMID 21592956
mTORC2 (complex) up-regulates the activity of AKT1 by phosphorylation at Ser477, Ser473, Thr450, Thr479. PMID 24670654, PMID 15718470, PMID 18566586, PMID 21157483, PMID 21592956
mTORC2 (complex) up-regulates the activity of ELP1 by phosphorylation at Ser1174. PMID 29925953
mTORC2 (complex) stabilizes FBXW8 by phosphorylation at Ser85. PMID 23142081
mTORC2 (complex) up-regulates the activity of PRKCE by phosphorylation at Thr710. PMID 21806543
mTORC2 (complex) up-regulates the activity of RRM1 by phosphorylation at Ser631. PMID 34126361
mTORC2 (complex) up-regulates SGK1 by phosphorylation at Ser422. PMID 18925875
mTORC2 (complex) up-regulates the activity of YAP1 by phosphorylation at Ser436. PMID 34343821
mTORC2 (complex) up-regulates the activity of mTORC2 (complex) by phosphorylation. PMID 20022946, PMID 10702316
mTORC2 (complex) down-regulates the activity of AMOTL2 by phosphorylation at Ser759. PMID 25998128
mTORC2 (complex) down-regulates the activity of SLC7A11 by phosphorylation at Ser26. PMID 28648777
mTORC2 (complex) increases the expression of IRS2 by transcriptional regulation. PMID 35065096